Organism: Homo sapiens

Receptors in cell-cell communication lists:
- NR1I2 (Nuclear receptor subfamily 1 group I member 2): listed by MEBOCOST, MetaLinksDB; metabolite nuclear receptor; metabolite activation; score 956
- NR1I3 (Nuclear receptor subfamily 1 group I member 3): listed by MetaLinksDB; metabolite activation

Ligand: Pregnenolone